# TES
KEGG compound C05353
Also called: N-Tris(hydroxymethyl)methyl-2-aminoethanesulfonic acid

## Properties
* Formula: C6H15NO6S
* Exact mass: 229.062
* Mol weight: 229.2514

## Cross-references
* CAS: 7365-44-8
* PubChem: 7730
* ChEBI: 44356
* PDB-CCD: NES[PDBj]
* NIKKAJI: J23.382J
